The NAADP-binding Protein (JPT2) Family (TC 8.A.242)

Transporter Classification Database family. Class 8: Accessory Factors Involved in Transport; subclass 8.A: Auxiliary transport proteins. 2 transport systems.

8.A.242.1.1  The JPT2 protein of 190 aas and 0 TMSs
  Example: JPT2 of Homo sapiens
  Protein: JPT2 (Q9H910) - Jupiter microtubule associated homolog 2 - Homo sapiens (Human) - Cytoplasm

8.A.242.1.2  Hematological and neurological expressed 1-like protein, isoform X3, HN1L, of 188 aas.
  Example: HN1L of Lepidothrix coronata
  Protein: XP_017664411.1 - PREDICTED: hematological and neurological expressed 1-like protein isoform X3 - Lepidothrix coronata